Pathway: CTP biosynthesis via de novo pathway
Organism: Burkholderia orbicola (strain MC0-3)

Class: Pyrimidine metabolism

Sub-pathway: CTP from UDP
Step 2 of 2: CTP synthase, gene pyrG (Bcenmc03_2127), UniProt B1JUY8, EC 6.3.4.2
  UTP + L-glutamine + ATP + H2O = CTP + L-glutamate + ADP + phosphate + 2 H(+) [RHEA:26426]
  L-glutamine + H2O = L-glutamate + NH4(+) [RHEA:15889]
  UTP + NH4(+) + ATP = CTP + ADP + phosphate + 2 H(+) [RHEA:16597]
  Regulation: Allosterically activated by GTP, when glutamine is the substrate; GTP has no effect on the reaction when ammonia is the substrate. The allosteric effector GTP functions by stabilizing the protein conformation that binds the tetrahedral intermediate(s) formed during glutamine hydrolysis. Inhibited by the product CTP, via allosteric rather than competitive inhibition.
  Function: Catalyzes the ATP-dependent amination of UTP to CTP with either L-glutamine or ammonia as the source of nitrogen. Regulates intracellular CTP levels through interactions with the four ribonucleotide triphosphates.
  Evidence for the pathway: by sequence model
